Possible Homo sapiens genes, matched automatically to the figure's text: PTH, CTNNB1, MSC, BMP2

Caption: Top left: Wnt binds to the Frizzled receptor (Fz) and the LRP5/6 co-receptor. LRP5/6 and Fz deactivate the β-catenin destruction complex, which leads to accumulation of β-catenin. β-catenin translocates into the nucleus, where it regulates transcription of Wnt target genes with TCF/LEF. Sclerostin inhibits binding of Wnt to LRP5/6. PTH binds to LRP6 and causes an Wnt-independent deactivation of the β-catenin destruction complex. bottom: Wnt promotes the osteoblastic lineage and inhibits osteoclastogenesis and apoptosis. BMP is a strong promoter of osteoblastic differentiation. PTH acts through the PTH1R receptor in the osteoblastic lineage and has an inhibiting effect on sclerostin expression. APT and TPT work through selective activation of PTH1R activation. ROMO binds sclerostin. DENO binds RANKL and prevents RANK activation. Apo, Apoptosis; APT, Abaloparatide, parathyroid hormone-related protein analogue; β-cat. DC, β-catenin destruction complex, targets β-catenin for ubiquitination and subsequent degradation in the proteasome; BMP2/7, Bone morphogenetic protein 2 and 7; DENO, Denosumab, monoclonal antibody against RANKL; ECM, Extracellular matrix; Fz, Frizzled receptor, G-protein coupled receptor, target for Wnt; LRP5/6, Low-density lipoprotein receptor-related protein 5 or 6; LRP6, Low-density lipoprotein receptor-related protein 6; MSC, Mesenchymal stem cell; Obl, Osteoblast; Ocl, Osteoclast; Ocy, Osteocyte; PTH, Parathyroid hormone; TPT, Teriparatide, peptide Fragment of PTH; PTH1R, parathyroid hormone 1 receptor; RANK, Receptor Activator of NF-κB; RANKL, Receptor Activator of NF-κB Ligand; ROMO, Romosozumab, monoclonal antibody against sclerostin; Scl, Sclerostin; TCF/LEF, T cell factor/lymphoid enhancer factor; Wnt, Wingless-related integration site/Wnt signalling pathway.
Paper: Anabolic Therapies in Osteoporosis and Bone Regeneration. Gabriele Russow, et al. Int J Mol Sci. 2019 Jan;20(1):83. PMC6337474, F1
Pathway figure: Top left: Wnt binds to the Frizzled receptor (Fz) and the LRP5/6 co-receptor
